Chpt1 (choline phosphotransferase 1)
Mus musculus, PhosphoSitePlus regulatory sites

Protein type: EC 2.7.8.2; Lipid Metabolism - ether lipid; Lipid Metabolism - glycerophospholipid; Membrane protein, integral; Membrane protein, multi-pass; Transferase
UniProt: Q8C025

Modified sites with a known effect (6):
- K254 ubiquitylation: ILHGGVGkNGSTIAG | function: protein degradation; enzymatic activity, inhibited | PMID 20018880
- K283 ubiquitylation: ILAIMIYkKSATNMF | function: protein degradation; enzymatic activity, inhibited | PMID 20018880
- K284 ubiquitylation: LAIMIYKkSATNMFE | function: protein degradation; enzymatic activity, inhibited | PMID 20018880
- K292 ubiquitylation: SATNMFEkHPCLYTL | function: protein degradation; enzymatic activity, inhibited | PMID 20018880
- K307 ubiquitylation: MFGCVFAkVAQKLVI | domain TM | function: protein degradation; enzymatic activity, inhibited | PMID 20018880
- K311 ubiquitylation: VFAKVAQkLVIAHMT | domain TM | function: protein degradation; enzymatic activity, inhibited | PMID 20018880
